Probable iron export permease protein FetB (fetB, b0491, UniProt P77307)

Organism: Escherichia coli K-12 MG1655
General function: ion transport
Specific function: Part of the ABC transporter complex FetAB, which is probably involved in iron export and enhances resistance to H(2)O(2)-mediated oxidative stress. Probably responsible for the translocation of the substrate across the membrane.

Gene Ontology
Function: cellular iron ion homeostasis; integral component of plasma membrane; ion transport